RAPGEF6 (Homo sapiens): relations recorded in Comparative Toxicogenomics Database

RAPGEF6 is affected by (-)-epigallocatechin 3-gallate [PMID 22079256]; 2,3,7,8-tetrachlorodibenzodioxine [PMID 21570461, 22574217, 34747641]; Arsenic [PMID 25304211]; FR900359 [PMID 37730182]; Selenium [PMID 19244175]; Vitamin E [PMID 19244175]; acrolein [PMID 32699268]; acrylamide [PMID 32763439]; aflatoxin M1 [PMID 30928695]; alpha-pinene [PMID 32699268]; benzo[a]pyrene diol epoxide I [PMID 19150397]; benzo[e]pyrene [PMID 30157460]; caffeine [PMID 35688186]; cobalt dichloride [PMID 19320972]; copper(II) oxide [PMID 22077320]; copper(II) sulfate [PMID 19549813]; coumarin [PMID 35688186]; crocidolite asbestos [PMID 17331233]; cyclosporin A [PMID 25562108]; doxorubicin [PMID 29803840]; formaldehyde [PMID 20655997, 23649840]; indometacin [PMID 16984733]; lead(0) [PMID 28903495]; levonorgestrel [PMID 19074003]; methapyrilene [PMID 30157460].
RAPGEF6 is affected by ochratoxin A [PMID 30763683]; ozone [PMID 32699268]; potassium chromate [PMID 22079256]; quercetin [PMID 35688186]; sunitinib [PMID 31533062]; testosterone undecanoate [PMID 19074003]; trichostatin A [PMID 24935251]; volatile organic compound [PMID 32699268].